Pathway figure: Cluster analysis for DSF-modulated targets
Paper: Exploring disulfiram mechanisms in renal fibrosis: insights from biological data and computational approaches. Vishal S. Patil, et al. Front Pharmacol. 2025;16(NA). PMC11958968, F5
Text mining of the figure suggests these Homo sapiens genes: CYP3A4, MMP2, TIMP2, NQO1, SOD1, ITGB8, ALDH2, MMP9, VCAM1, MGST1, TNF, CXCR4, CYP2E1, CCR1, ALOX5, PTGS1, CR2, GUSB, CCR7

Caption: Cluster analysis for DSF-modulated targets. A total of nine clusters were enriched, of which six were associated with RF. The following were the associations of clusters in biological pathways of RF. Cluster 1: Mixed, incl. glutathione metabolism and detoxification of reactive oxygen species; Cluster 2: chemokine receptors bind chemokines; Cluster 3: prostaglandin metabolism and leukotriene receptor activity; Cluster 4: extracellular matrix organization; Cluster 5: elastic fiber formation and matrix metalloproteinases; and Cluster 6: steroid hormone biosynthesis and arachidonic acid monooxygenase activity
